Candidate Homo sapiens genes, from OCR of the figure and alias matching: GRB2, KRAS, JAK1, STAT6, MYC, MYG1, EIF4E, ARF6, PITPNC1

Caption: Interplay between KRAS and MYC in metabolic reprogramming (Created with BioRender.com). A KRAS and MYC synergistically regulate glycolysis to meet elevated energy requirements and adapt to metabolic stress. MYC functions as a downstream effector of activated KRAS/JAK1/STAT6 and MEK/ERK signaling, rewiring glycolysis in KRAS-driven cancers. In KRAS-mutant CRC, high MYG1 expression promotes PKM2 phosphorylation, transcriptionally activates MYC, and enhances MYC-driven glycolysis, which is associated with poor prognosis. B The role of KRAS and MYC cooperation in lipid metabolism. In LUAD and PDAC, PITPNC1 acts as a mediator linking KRAS to MYC via JNK1/2 and MEK1/2 signaling. KRAS also alters transcription of metabolic pathways, including oxidative phosphorylation and arachidonic acid metabolism, through MNK/P-eIF4E signaling. In addition, KRAS activates Wnt/MYC signaling to increase unsaturated fatty acyl groups in phospholipids and promote conversion of triacylglycerols to phospholipids. C The role of KRAS and MYC cooperation in glutamine metabolism. KRAS induces MYC gene expression by activating the RAS/PI3K/ERK pathway and enhances MYC and ARF6 G4-mRNA translation by upregulating eIF4A activity
Paper: KRAS and MYC synergistic inhibition: a powerful strategy targeting KRAS-mutant cancers. Man Yan, et al. Mol Cancer. 2026;25(NA). PMC13196241, F4
Pathway figure: Interplay between KRAS and MYC in metabolic reprogramming (Created with BioRender
